Possible Homo sapiens genes, matched automatically to the figure's text: MDM2, BAX, BCL2
Possible Mus musculus genes, matched automatically to the figure's text: Mdm2, Bax, Bcl2, Om

Caption: Putative mechanism of NOB’s inhibiting effect on RUPP-induced placental damage. NOB reduced the level of P53 in the placenta of RUPP rats, thereby inhibiting the apoptosis and relieving G1 cell cycle arrest.
Paper: Nobiletin Inhibits Hypoxia-Induced Placental Damage via Modulating P53 Signaling Pathway. Meng-Ling Zhang, et al. Nutrients. 2022 Jun;14(11):2332. PMC9183106, F6
Pathway figure: Nobiletin Inhibits Hypoxia-Induced Placental Damage via Modulating P53 Signaling Pathway
